9,9'-di-cis-zeta-carotene + a quinone = 7,9,9'-tri-cis-neurosporene + a quinol
Rhea reaction RHEA:30959

Left side:
- 9,9'-di-cis-zeta-carotene [9,9'-di-cis-ζ-carotene]: CHEBI:48716; formula C40H60, charge 0; SMILES CC(C)=CCC/C(C)=C/CC/C(C)=C\C=C\C(C)=C\C=C\C=C(C)\C=C\C=C(\C)CC/C=C(\C)CCC=C(C)C
- a quinone [1,4-benzoquinones]: CHEBI:132124; formula C6O2R4, charge 0; SMILES [1*]C1=C([2*])C(=O)C([3*])=C([4*])C1=O
Right side:
- 7,9,9'-tri-cis-neurosporene: CHEBI:62463; formula C40H58, charge 0; SMILES CC(C)=CCC/C(C)=C/C=C\C(C)=C/C=C/C(C)=C/C=C/C=C(C)/C=C/C=C(/C)CC/C=C(\C)CCC=C(C)C
- a quinol [hydroquinones]: CHEBI:24646; formula C6H2O2R4, charge 0; SMILES [1*]c1c([2*])c(O)c([3*])c([4*])c1O
Reaction SMILES (left to right): CC(C)=CCC/C(C)=C/CC/C(C)=C\C=C\C(C)=C\C=C\C=C(C)\C=C\C=C(\C)CC/C=C(\C)CCC=C(C)C.[1*]C1=C([2*])C(=O)C([3*])=C([4*])C1=O>>CC(C)=CCC/C(C)=C/C=C\C(C)=C/C=C/C(C)=C/C=C/C=C(C)/C=C/C=C(/C)CC/C=C(\C)CCC=C(C)C.[1*]C1=C(O)C([4*])=C([3*])C(O)=C1[2*]
Status: approved, chemically balanced.
Cross-references: MetaCyc RXN-11356; KEGG R09656
Comment: RHEA:30959 part of RHEA:30955

Literature: PMID:8617254, PMID:15503129
